OR51A7 (olfactory receptor, family 51, subfamily A, member 7)
Signalling relations curated in SPIKE. Organism: Homo sapiens.

- Member of: Olfactory receptors-F51 (family)